MNXR119585: fumiquinazoline A oxidase

Reaction: fumiquinazoline A (MNXM53991) + O2 (MNXM735438) = fumiquinazoline C (MNXM53992) + H2O2 (MNXM732620)
Mass and charge balanced.
Compounds:
- fumiquinazoline A (MNXM53991; chebi:64546), C24H23N5O4, charge 0, SMILES C[C@@H]1N[C@H]2N(C1=O)C1=C(C=CC=C1)[C@@]2(O)C[C@@H]1C(=O)N[C@@H](C)C2=NC3=CC=CC=C3C(=O)N21
- O2 (MNXM735438; chebi:15379), O2, charge 0, SMILES O=O
- fumiquinazoline C (MNXM53992; chebi:64551), C24H21N5O4, charge 0, SMILES C[C@@H]1N[C@H]2N(C1=O)C1=CC=CC=C1[C@@]21C[C@@H]2C(=O)N[C@@](C)(O1)C1=NC3=CC=CC=C3C(=O)N12
- H2O2 (MNXM732620; chebi:16240), H2O2, charge 0, SMILES [H]OO[H]
EC numbers: 1.5.3; 1.5.3.-

The same reaction in each source database:
- KEGG R12420: Fumiquinazoline A + Oxygen <=> Fumiquinazoline C + Hydrogen peroxide
- MetaCyc RXN-15749 (fumiquinazoline A oxidase): fumiquinazoline A + dioxygen => fumiquinazoline C + hydrogen peroxide
- ModelSEED rxn46033 (fumiquinazoline A oxidase): O2 + FQA = H2O2 + fumiquinazoline C
